CadR-PbrR - Pseudomonadaceae
Pseudomonadaceae, RegPrecise 3

Biological process: Lead resistance; Cadmium resistance
Effector: Lead ion, (Pb2+); Cadmium, ion (Cd2+)
Regulator family: MerR
Regulator type: Transcription factor
Regulation mode: activator
Genomes: Azotobacter vinelandii AvOP (2 genes); Pseudomonas putida KT2440 (3 genes); Pseudomonas aeruginosa PAO1 (1 genes); Pseudomonas fluorescens Pf-5 (2 genes); Pseudomonas syringae pv. tomato str. DC3000 (1 genes); Pseudomonas stutzeri A1501 (3 genes); Pseudomonas entomophila L48 (3 genes); Pseudomonas mendocina ymp (3 genes)
Most common sites: ACCCTATAGTGGCTACAGGGT, ACTCTGTAGTGGCTACAGAGT, ACCCTGAAGCCGCTACAGGGT, ACCCTGATGTCACTACAGGGT, ACTCTGTAGTTGCTACAGGGT, ACCCTATAGCTACTACAGACT

Regulated gene orthologs, most conserved first:
- cadA (Lead, cadmium, zinc and mercury transporting ATPase (EC 3.6.3.3)): 7 of 8 genomes (Avin_18520, PP5139, PA3690, PSPTO5279, PST_0664, PSEEN5232, Pmen_4225)
- czcR (DNA-binding heavy metal response regulator): 4 of 8 genomes (PP1438, PFL_3147, PSEEN4285, Pmen_1174)
- PF00512 (Heavy metal sensor histidine kinase): 4 of 8 genomes (PP1437, PFL_3148, PSEEN4286, Pmen_1173)
- czcD (Co/Zn/Cd efflux protein): 2 of 8 genomes (Avin_24510, PST_1619)
- czcD2 (Co/Zn/Cd efflux protein): 1 of 8 genomes (PST_3416)
